Automatic matches of the figure's words to Homo sapiens gene names (unchecked): FZD9, FZD2, WNT3, WNT5A, FZD5, FZD10, FZD1, FZD4, FZD6, FZD3, AXIN2, CTNNB1, WNT1, WNT2, WNT5B, WNT3A, WNT6, WNT7A, WNT7B, WNT8A, WNT8B, WNT10B, AXIN1, FZD8, WNT16, WNT4, WNT9B, WNT10A, WNT11, WNT2B, WNT9A, FZD7

Caption: Proposed molecular Wnt signaling pathway in lung fibrosis during ARDS. Wnt signaling begins when a Wnt protein binds to a Frizzled family receptor. To facilitate Wnt signaling, coreceptors such as lipoprotein receptor-related protein (LRP) and others may be required. On activation of the receptor, Axin is removed from the receptor complex and activates β-catenin. β-Catenin moves into the nucleus, binds to a transcription factor on DNA, and activates transcription of target genes. Wnt = wingless-related integration site.
Paper: Lung Repair and Regeneration in ARDS. Jesús Villar, et al. Chest. 2019 Mar;155(3):587-594. PMC6435939, F2
Pathway figure: Proposed molecular Wnt signaling pathway in lung fibrosis during ARDS
